# interleukin-1 receptor-associated kinase 4
KEGG ortholog K04733
Symbol: IRAK4
EC: 2.7.11.1

## Pathways
  MAPK signaling pathway (map04010)
  NF-kappa B signaling pathway (map04064)
  Toll-like receptor signaling pathway (map04620)
  NOD-like receptor signaling pathway (map04621)
  Toll and Imd signaling pathway (map04624)
  Neurotrophin signaling pathway (map04722)
  Alcoholic liver disease (map04936)
  Pathogenic Escherichia coli infection (map05130)
  Salmonella infection (map05132)
  Pertussis (map05133)
  Yersinia infection (map05135)
  Leishmaniasis (map05140)
  Chagas disease (map05142)
  Toxoplasmosis (map05145)
  Tuberculosis (map05152)
  Hepatitis B (map05161)
  Measles (map05162)
  Influenza A (map05164)
  Herpes simplex virus 1 infection (map05168)
  Epstein-Barr virus infection (map05169)
  Human immunodeficiency virus 1 infection (map05170)
  Coronavirus disease - COVID-19 (map05171)
  Lipid and atherosclerosis (map05417)

## Diseases
  Defects of toll-like receptor signaling (H00096)

## Functional classification
  KEGG Orthology (KO) > Brite Hierarchies > Protein families: metabolism > Protein kinases
  Enzymes > 2. Transferases > 2.7  Transferring phosphorus-containing groups > 2.7.11  Protein-serine/threonine kinases > 2.7.11.1  non-specific serine/threonine protein kinase
  Protein kinases > Serine/threonine kinases: TKL group > IRAK family

## Genes in model organisms
  Homo sapiens (human): IRAK4
  Mus musculus (house mouse): Irak4
  Drosophila melanogaster (fruit fly): tub
  Rattus norvegicus (rat): Irak4
  Danio rerio (zebrafish): irak4

## References
  Li S et al. IRAK-4: a novel member of the IRAK family with the properties of an IRAK-kinase. Proc Natl Acad Sci U S A 99:5567-72 (2002) doi:10.1073/pnas.082100399
